4-Methyl-5-nitrocatechol (cpd19581) in ModelSEED biochemistry

formula C7H7NO4, charge 0, mass 169.0; SMILES Cc1cc(O)c(O)cc1[N+](=O)[O-]; InChIKey WLLRAKCRHPMKNA-UHFFFAOYSA-N

Synonyms: 4-methyl-5-nitrobenzene-1,2-diol; 4M5NC

KEGG C18315; MetaCyc CPD-9134; ChEBI 81666

Formed in:
- NADH + O2 + H+ + 2,4-DNT => NAD + Nitrite + 4-Methyl-5-nitrocatechol (rxn16095, EC 1.14.12.-, 1.14.12.24)
Consumed in:
- NADPH + O2 + 4-Methyl-5-nitrocatechol => H2O + NADP + Nitrite + 2-Hydroxy-5-methylquinone (rxn16096, EC 1.13.12.-)
- O2 + 4-Methyl-5-nitrocatechol + NADH-P-OR-NOP <=> H2O + Nitrite + 2-Hydroxy-5-methylquinone + NAD-P-OR-NOP (rxn44349, EC 1.14.13.210)
- NADH + O2 + 4-Methyl-5-nitrocatechol => H2O + NAD + Nitrite + 2-Hydroxy-5-methylquinone (rxn52538)